Curated chemical-gene interactions, Comparative Toxicogenomics Database
Organism: Rattus norvegicus

The compound results in increased expression of mRNA:
- Abcb11, Nr0b2 (PMID 22918042)

Interactions in context:
- the compound binds to and results in increased activity of NR1H4 protein (PMID 22918042)

Effects on cell and tissue processes:
- the compound results in increased lipid homeostasis, in Plasma (PMID 22918042)
- [the compound results in increased lipid homeostasis] which results in decreased abundance of Triglycerides, in Plasma (PMID 22918042)

Compound: 4-(2-(2-chloro-4-((5-cyclopropyl-3-(2,6-dichlorophenyl)-4-isoxazolyl)methoxy)phenyl)cyclopropyl)benzoic acid (MeSH C000598200)
